A KEGG ortholog group

Reactions catalysed:
- 13-Desoxyterpendole I + NADPH + H+ + Oxygen <=> Terpendole I + NADP+ + H2O (R10366)
- Paspaline + Oxygen + NADPH + H+ <=> Terpendole E + NADP+ + H2O (R10373)
- 12-Demethyl-11,12-dehydropaspaline + 3 Oxygen + 3 NADPH + 3 H+ <=> Terpendole I + 3 NADP+ + 3 H2O (R10379)

Pathways:
- Indole diterpene alkaloid biosynthesis (map00403)
- Biosynthesis of secondary metabolites (map01110)

The ortholog described above: cytochrome P450 monooxygenase
KEGG ortholog K18393
Symbol: LTMQ, TERQ
EC: 1.14.13.-

References:
- Saikia S et al. Functional analysis of an indole-diterpene gene cluster for lolitrem B biosynthesis in the grass endosymbiont Epichloe festucae. FEBS Lett 586:2563-9 (2012) doi:10.1016/j.febslet.2012.06.035
- Motoyama T et al. Terpendole E, a kinesin Eg5 inhibitor, is a key biosynthetic intermediate of indole-diterpenes in the producing fungus Chaunopycnis alba. Chem Biol 19:1611-9 (2012) doi:10.1016/j.chembiol.2012.10.010
